EC 3.4.22.15: cathepsin L (BRENDA) (part 22 of 22)

pH Range:
- 4 7; Homo sapiens [Fairhead 2008b]

Organism:
- patients with colorectal cancer; Homo sapiens [Herszenyi 2008]

References:
[Fairhead 2008b] Fairhead, M.; van der Walle, C.F. The heavy-light chain loop of human cathepsin-L modulates its activity and stability (2008), Protein Pept. Lett., 15, 47-53.
[Herszenyi 2008] Herszenyi, L.; Farinati, F.; Cardin, R.; Istvan, G.; Molnar, L.D.; Hritz, I.; De Paoli, M.; Plebani, M.; Tulassay, Z. Tumor marker utility and prognostic relevance of cathepsin B, cathepsin L, urokinase-type plasminogen activator, plasminogen activator inhibitor type-1, CEA and CA 19-9 in colorectal cancer (2008), BMC Cancer, 8, 194.